LPS lipid A biosynthesis in Legionella pneumophila subsp. pneumophila (strain Philadelphia 1 / ATCC 33152 / DSM 7513)

Class: Bacterial outer membrane biogenesis

Member: Bifunctional protein GlmU, gene glmU (lpg2875), UniProt Q5ZRK6, EC 2.7.7.23, 2.3.1.157
  alpha-D-glucosamine 1-phosphate + acetyl-CoA = N-acetyl-alpha-D-glucosamine 1-phosphate + CoA + H(+) [RHEA:13725]
  N-acetyl-alpha-D-glucosamine 1-phosphate + UTP + H(+) = UDP-N-acetyl-alpha-D-glucosamine + diphosphate [RHEA:13509]
  Cofactors: Mg(2+)
  Location: Cytoplasm
  Evidence for the pathway: by sequence model
Member: Lipid-A-disaccharide synthase 1, gene lpxB1 (lpg1371), UniProt Q5ZVR9, EC 2.4.1.182
  a lipid X + a UDP-2-N,3-O-bis[(3R)-3-hydroxyacyl]-alpha-D-glucosamine = a lipid A disaccharide + UDP + H(+) [RHEA:67828]
  Function: Condensation of UDP-2,3-diacylglucosamine and 2,3-diacylglucosamine-1-phosphate to form lipid A disaccharide, a precursor of lipid A, a phosphorylated glycolipid that anchors the lipopolysaccharide to the outer membrane of the cell.
  Evidence for the pathway: by sequence model
Member: Lipid-A-disaccharide synthase 2, gene lpxB2 (lpg2945), UniProt Q5ZRD7, EC 2.4.1.182
  a lipid X + a UDP-2-N,3-O-bis[(3R)-3-hydroxyacyl]-alpha-D-glucosamine = a lipid A disaccharide + UDP + H(+) [RHEA:67828]
  Function: Condensation of UDP-2,3-diacylglucosamine and 2,3-diacylglucosamine-1-phosphate to form lipid A disaccharide, a precursor of lipid A, a phosphorylated glycolipid that anchors the lipopolysaccharide to the outer membrane of the cell.
  Evidence for the pathway: by sequence model
Member: UDP-3-O-acylglucosamine N-acyltransferase 1, gene lpxD1 (lpg0100), UniProt Q5ZZB1, EC 2.3.1.191
  a UDP-3-O-[(3R)-3-hydroxyacyl]-alpha-D-glucosamine + a (3R)-hydroxyacyl-[ACP] = a UDP-2-N,3-O-bis[(3R)-3-hydroxyacyl]-alpha-D-glucosamine + holo-[ACP] + H(+) [RHEA:53836]
  Evidence for the pathway: by sequence model
Member: UDP-3-O-acylglucosamine N-acyltransferase 2, gene lpxD2 (lpg2944), UniProt Q5ZRD8, EC 2.3.1.191
  a UDP-3-O-[(3R)-3-hydroxyacyl]-alpha-D-glucosamine + a (3R)-hydroxyacyl-[ACP] = a UDP-2-N,3-O-bis[(3R)-3-hydroxyacyl]-alpha-D-glucosamine + holo-[ACP] + H(+) [RHEA:53836]
  Evidence for the pathway: by sequence model
